Organism: Homo sapiens
Source: miRTarBase
Content: experimentally tested microRNA to target interactions; genes are those of the organism named

Weak evidence from HITS-CLIP, PMID 19536157 (4):
FAM193A, GMDS, MAPK8IP2, VPS18

Weak evidence from HITS-CLIP, PMID 23313552 (2):
RNF144B, SCAMP3

Weak evidence from HITS-CLIP, PMID 23824327 (8):
LEPROTL1, BHMT2, PCDHB2, SHISA2, OLR1, LYRM4, RSBN1L, SLC9A7

Weak evidence from PAR-CLIP, PMID 20371350 (3):
FSCN1 MARVELD1 SKI

Weak evidence from PAR-CLIP, PMID 21572407 (1):
ENTPD5

Weak evidence from PAR-CLIP, PMID 22012620 (1):
- SIGLEC12 (sialic acid binding Ig like lectin 12)

Weak evidence from PAR-CLIP, PMID 22100165 (2):
CBARP XPO6

Weak evidence from PAR-CLIP, PMID 23446348 (3):
- ATG2A (autophagy related 2A)
- CASP16P (caspase 16, pseudogene)
- PITX3 (paired like homeodomain 3)

Weak evidence from PAR-CLIP, PMID 23592263 (37):
ASCL2 BICDL1 C10orf55 C3orf36 CLCN7 DPF1 ENG FAM43A FEM1A FXYD1 GPAT4 H2AX KCNK3 MELTF MIDN MINK1 MSC NANOS1 NEUROD2 NRGN OTUB1 POU3F1 POU3F3 RAB11B RASD1
RXRB SESTD1 SLITRK5 ST7L STMN3 SYNGR1 TACC3 THSD4 TULP1 UNK VPS51 WSCD1

Weak evidence from PAR-CLIP, PMID 24398324 (5):
- PCGF3 (polycomb group ring finger 3)
- SLC10A7 (solute carrier family 10 member 7)
- MAPK8IP3 (mitogen-activated protein kinase 8 interacting protein 3)
- MSI1 (musashi RNA binding protein 1)
- ZNF385A (zinc finger protein 385A)

Weak evidence from PAR-CLIP, PMID 26701625 (31):
- CBX8 (chromobox 8)
- SLC7A5 (solute carrier family 7 member 5)
- ZNF516 (zinc finger protein 516)
- MRPL44 (mitochondrial ribosomal protein L44)
- RHOB (ras homolog family member B)
- AMH (anti-Mullerian hormone)
- FOXK1 (forkhead box K1)
- GATAD2A (GATA zinc finger domain containing 2A)
- UQCC3 (ubiquinol-cytochrome c reductase complex assembly factor 3)
- MTA1 (metastasis associated 1)
- ASB16 (ankyrin repeat and SOCS box containing 16)
- SBF1 (SET binding factor 1)
- PBX2 (PBX homeobox 2)
- BCL9L (BCL9 like)
- PHACTR4 (phosphatase and actin regulator 4)
- GNAI2 (G protein subunit alpha i2)
- NACC1 (nucleus accumbens associated 1)
- REPIN1 (replication initiator 1)
- ZBTB7B (zinc finger and BTB domain containing 7B)
- REXO1 (RNA exonuclease 1 homolog)
- GMEB2 (glucocorticoid modulatory element binding protein 2)
- SLC39A11 (solute carrier family 39 member 11)
- SPATA2 (spermatogenesis associated 2)
- CDKN1A (cyclin dependent kinase inhibitor 1A)
- TPM3 (tropomyosin 3)
- CSK (C-terminal Src kinase)
- RUNX3 (RUNX family transcription factor 3)
- ZCCHC3 (zinc finger CCHC-type containing 3)
- SBK1 (SH3 domain binding kinase 1)
- RPL28 (ribosomal protein L28)
- LSP1 (lymphocyte specific protein 1)

Weak evidence from PAR-CLIP, PMID 27292025 (3):
- SALL4 (spalt like transcription factor 4)
- TOR4A (torsin family 4 member A)
- POGLUT3 (protein O-glucosyltransferase 3)

microRNA: hsa-miR-3180-3p
